Organism: Homo sapiens

Receptors in cell-cell communication lists:
1. ITGA3 (Integrin alpha-3): listed by CellTalkDB, ConnectomeDB2025, EMBRACE (via LIANA), LRdb, NicheNet v1, NicheNet v2, OmniPath ligrecextra, Ramilowski 2015, Raredon 2019, connectomeDB2020, iTALK; secreted ligand; literature supported; stimulation; Laminins; PMID 10842354, 16413178, 9624186
2. ITGA6 (Integrin alpha-6): listed by CellTalkDB, ConnectomeDB2025, EMBRACE (via LIANA), LRdb, NicheNet v1, NicheNet v2, OmniPath ligrecextra, Ramilowski 2015, Raredon 2019, connectomeDB2020, iTALK; secreted ligand; literature supported; stimulation; Laminins; PMID 10842354, 16413178, 8143784
3. ITGB1 (Integrin beta-1): listed by CellTalkDB, ConnectomeDB2025, EMBRACE (via LIANA), LRdb, NicheNet v1, NicheNet v2, OmniPath ligrecextra, Ramilowski 2015, Raredon 2019, connectomeDB2020, iTALK; secreted ligand; literature supported; stimulation; Laminins; PMID 10842354, 16413178, 9624186
4. ITGB4 (Integrin beta-4): listed by CellTalkDB, ConnectomeDB2025, EMBRACE (via LIANA), LRdb, NicheNet v1, NicheNet v2, OmniPath ligrecextra, Ramilowski 2015, Raredon 2019, connectomeDB2020, iTALK; secreted ligand; literature supported; stimulation; Laminins; PMID 10842354, 16413178, 8143784, 12867433
5. CD151 (CD151 antigen): listed by CellTalkDB, EMBRACE (via LIANA), LIANA consensus, LRdb, NicheNet v1, NicheNet v2, OmniPath ligrecextra, Ramilowski 2015, iTALK; putative; predicted; PMID 32196115
6. ITGA2 (Integrin alpha-2): listed by CellTalkDB, EMBRACE (via LIANA), LRdb, NicheNet v1, NicheNet v2, OmniPath ligrecextra, Ramilowski 2015, iTALK; putative; predicted; stimulation; PMID 32196115
7. COL17A1 (Collagen alpha-1(XVII) chain): listed by CellTalkDB, EMBRACE (via LIANA), LRdb, OmniPath ligrecextra, Ramilowski 2015, iTALK; putative; PMID 32196115
8. ITGA3+ITGB1: listed by CellChatDB (via LIANA), CellChatDB v2, Cellinker (via LIANA), LIANA consensus, OmniPath ligrecextra; LAMININ signalling; ecm-receptor; KEGG: hsa04512; PMID 10842354
9. ITGA6+ITGB4: listed by CellChatDB (via LIANA), CellChatDB v2, Cellinker (via LIANA), LIANA consensus, OmniPath ligrecextra; LAMININ signalling; ecm-receptor; KEGG: hsa04512; PMID 10842354
10. ITGA9+ITGB1: listed by CellChatDB (via LIANA), CellChatDB v2, Cellinker (via LIANA), LIANA consensus, OmniPath ligrecextra; LAMININ signalling; ecm-receptor; KEGG: hsa04512; PMID 10842354
11. CD44 (CD44 antigen): listed by CellChatDB (via LIANA), CellChatDB v2, LIANA consensus, OmniPath ligrecextra; LAMININ signalling; ecm-receptor; KEGG: hsa04512; stimulation
12. DAG1 (Dystroglycan 1): listed by CellChatDB (via LIANA), CellChatDB v2, LIANA consensus, OmniPath ligrecextra; LAMININ signalling; ecm-receptor; KEGG: hsa04512; stimulation
13. ITGA2+ITGB1: listed by CellChatDB (via LIANA), CellChatDB v2, LIANA consensus, OmniPath ligrecextra; LAMININ signalling; ecm-receptor; KEGG: hsa04512
14. ITGA6+ITGB1: listed by CellChatDB (via LIANA), CellChatDB v2, LIANA consensus, OmniPath ligrecextra; LAMININ signalling; ecm-receptor; KEGG: hsa04512
15. ITGA7+ITGB1: listed by CellChatDB (via LIANA), CellChatDB v2, LIANA consensus, OmniPath ligrecextra; LAMININ signalling; ecm-receptor; KEGG: hsa04512
16. ITGAV+ITGB8: listed by CellChatDB (via LIANA), CellChatDB v2, LIANA consensus, OmniPath ligrecextra; LAMININ signalling; ecm-receptor; KEGG: hsa04512
17. SV2A (Synaptic vesicle glycoprotein 2A): listed by CellChatDB (via LIANA), CellChatDB v2, OmniPath ligrecextra; LAMININ signalling; ecm-receptor; KEGG: hsa04512; stimulation
18. SV2B (Synaptic vesicle glycoprotein 2B): listed by CellChatDB (via LIANA), CellChatDB v2, OmniPath ligrecextra; LAMININ signalling; ecm-receptor; KEGG: hsa04512; stimulation
19. SV2C (Synaptic vesicle glycoprotein 2C): listed by CellChatDB (via LIANA), CellChatDB v2, OmniPath ligrecextra; LAMININ signalling; ecm-receptor; KEGG: hsa04512; stimulation
20. ITGA1+ITGB1: listed by CellChatDB (via LIANA), CellChatDB v2; LAMININ signalling; ecm-receptor; KEGG: hsa04512
21. ITGA9 (Integrin alpha-9): listed by NicheNet v2

Ligand: LAMC2
Protein name: Laminin subunit gamma-2